Kinetic measurements of one enzymatic reaction
Rhodococcus sp.: amidase (EC 3.5.1.4). Source: Acyl transfer activity of an amidase from Rhodococcus sp. strain R312: formation of a wide range of hydroxamic acids (PMID 9687439).
  forward direction; rate law Ping Pong Bi Bi; recombinant; pH 7, 22 °C; concentration(L-Lactamide) 0.1 M, concentration(Hydroxylamine) 0.5 M, Km(Hydroxylamine) 0.041 M, kcat 67 s^-1, Km(L-Lactamide) 0.033 M, concentration(unknown compound) 0.00165 mg/ml

Reaction: Hydroxylamine + L-Lactamide <-> NH3 + L-Lactoylhydroxamic acid (SABIO-RK)
MetaNetX Reaction: MNXR129485